EC 1.14.14.155: 3,6-diketocamphane 1,2-monooxygenase (BRENDA)
Synonyms: 3,6-diketocamphane 1,6-monooxygenase, 3,6-diketocamphane lactonizing enzyme, 3,6-diketocamphane monooxygenase, 3,6-diketocamphane-monooxygenase, 3,6-DKCMO, 3,6-DKMO, camE36, DKCMO, More, type II Baeyer-Villiger 3,6-diketocamphane monooxygenase
BRENDA pathways: camphor degradation
MetaCyc pathways: (R)-camphor degradation; (S)-camphor degradation

Beecher, J.; Willetts, A. Biotransformation of organic sulfides. Predictive active site models for sulfoxidation catalyzed by 2,5-diketocamphane 1,2-monooxygenase and 3,6-diketocamphane 1,6-monooxygenase, enantiocomplementary enzymes from Pseudomonas putida NCIMB 10007 (1998), Tetrahedron, 9, 1899-1916.
Organisms: Pseudomonas putida, Pseudomonas putida NCIMB 10007
Protein: 2 isozymes termed 2,5-diketocamphane-1,2-monooxygenase and 3,6-diketocamphane-1,6-monooxygenase [Pseudomonas putida]
Reaction and mechanism: (-)-bornane-2,5-dione + reduced rubredoxin + O2 + FMNH2 = (-)-5-oxo-1,2-campholide + FMN + H2O (mechanism) [Pseudomonas putida]; (-)-bornane-2,5-dione + reduced rubredoxin + O2 + FMNH2 = (-)-5-oxo-1,2-campholide + FMN + H2O (catalysis of 2 mechanistically different types of biochemical reactions within the confines of the same active site) [Pseudomonas putida]; (-)-bornane-2,5-dione + reduced rubredoxin + O2 + FMNH2 = (-)-5-oxo-1,2-campholide + FMN + H2O (belongs to group of Bayer-Villiger monooxygenases of the NADH plus FMN-dependent type 2 enzymes) [Pseudomonas putida]; (-)-bornane-2,5-dione + reduced rubredoxin + O2 + FMNH2 = (-)-5-oxo-1,2-campholide + FMN + H2O (cubic space active site model, topography) [Pseudomonas putida]; (-)-bornane-2,5-dione + reduced rubredoxin + O2 + FMNH2 = (-)-5-oxo-1,2-campholide + FMN + H2O (isozyme, enantiocomplementary and isofunctional isozymes 2,5-DKCMO EC 1.14.15.2 and 3,6-DKCMO EC 1.14.15.x) [Pseudomonas putida]; (-)-bornane-2,5-dione + reduced rubredoxin + O2 + FMNH2 = (-)-5-oxo-1,2-campholide + FMN + H2O (higher activity in oxidation of sulfides to the corresponding sulfoxides than in lactonization of ketones) [Pseudomonas putida]
Natural substrates and products: (-)-bornane-2,5-dione + FMNH2 + O2 -> ? (inducible by growth on racemic camphor) [Pseudomonas putida]; catalyzes stereoselective electrophilic biooxidation of a wide range of prochiral organic sulfoxides to the corresponding chiral sulfoxides as well as the nucleophilic biooxidation of ketones to lactones with different enantio- and stereoselectivity, overview [Pseudomonas putida]
Substrates and products: (-)-bornane-2,5-dione + FMNH2 + O2 -> 1,8,8-trimethyl-2-oxabicyclo[3.2.1]octane-3,6-dione + FMN + H2O (6-dione i.e. 3,6-diketocamphane) [Pseudomonas putida]; (-)-bornanone + FMNH2 + O2 -> ? (i.e. (-)-camphor) [Pseudomonas putida]; enzyme is associated with a NADH oxidase [Pseudomonas putida]; rubredoxin not mentioned [Pseudomonas putida]
Application: synthesis (production of useful chiral synthons for chemoenzymatic synthesis) [Pseudomonas putida]
Names used: 3,6-diketocamphane 1,6-monooxygenase (isozyme, enantiocomplementary and isofunctional isozymes 2,5-DKCMO EC 1.14.15.2 and 3,6-DKCMO EC 1.14.15.x) [Pseudomonas putida]; 3,6-diketocamphane 1,6-monooxygenase (i.e. 3,6-DKCMO) [Pseudomonas putida]; 3,6-diketocamphane 1,6-monooxygenase (isoform, which is probably a different enzyme) [Pseudomonas putida]; 3,6-diketocamphane-monooxygenase [Pseudomonas putida]

Jones, K.H.; Smith, R.T.; Trudgill, P.W. Diketocamphane enantiomer-specific 'Baeyer-Villiger' monooxygenases from camphor-grown Pseudomonas putida ATCC 17453 (1993), J. Gen. Microbiol., 139, 797-805.
Organisms: Pseudomonas putida
Protein: inducible by (-)-camphor; strain ATCC 17453
Substrates and products: (-)-bornanone + FMNH2 + O2 -> ? (i.e. (-)-camphor); enzyme is associated with a NADH oxidase; rubredoxin not mentioned
Cofactors: FMN (binds reversibly); absolute specificity; interaction of inducible NADH dehydrogenase component via bound FMN with oxygenating component; FAD is ineffective; purified NADH dehydrogenase component from 2,5-diketocamphane-1,2-monooxygenase can be used as electron donor
Specific activity: 0.244 µmol/min/mg (substrate (-)-camphor); 300 µmol/min/mg (purified enzyme component NADH dehydrogenase)
Localisation: cytoplasm (NADH dehydrogenase component forming a loosely complex with the oxygenating component)
Subunits: monomer (1 * 40300, oxygenating component, SDS-PAGE); enzyme consists of 2 components: 1 oxygenating and 1 NADH dehydrogenase; enzyme components from a very loose complex
Molecular weight: enzyme consists of 2 components: 1 oxygenating and 1 NADH dehydrogenase; enzyme components form a very loose complex; 40300 Da (oxygenating component, native PAGE); 76000 Da (both components, ultracentrifugal analysis)
Purification: oxygenating component
Names used: 3,6-diketocamphane 1,6-monooxygenase (different enzyme with similar biochemical properties, immunological cross-reactivity); 3,6-diketocamphane 1,6-monooxygenase (isoform, which is probably a different enzyme)

McGhie, E.J.; Littlechild, J.A. The purification and crystallization of 2,5-diketocamphane 1,2-monooxygenase and 3,6-diketocamphane 1,6-monooxygenase from Pseudomonas putida NCIMB 10007 (1996), Biochem. Soc. Trans., 24, 29S.
Organisms: Pseudomonas putida, Pseudomonas putida NCIMB 10007
Reaction and mechanism: (-)-bornane-2,5-dione + reduced rubredoxin + O2 + FMNH2 = (-)-5-oxo-1,2-campholide + FMN + H2O (mechanism) [Pseudomonas putida]; (-)-bornane-2,5-dione + reduced rubredoxin + O2 + FMNH2 = (-)-5-oxo-1,2-campholide + FMN + H2O (belongs to group of Bayer-Villiger monooxygenases of the NADH plus FMN-dependent type 2 enzymes) [Pseudomonas putida]
Natural substrates and products: (-)-bornane-2,5-dione + FMNH2 + O2 -> ? (inducible by growth on racemic camphor) [Pseudomonas putida]
Substrates and products: (-)-bornane-2,5-dione + FMNH2 + O2 -> 1,8,8-trimethyl-2-oxabicyclo[3.2.1]octane-3,6-dione + FMN + H2O (6-dione i.e. 3,6-diketocamphane; product: i.e. cyclopentaneacetic acid, 3-hydroxy-2,2,3-trimethyl-5-oxo, delta-lactone, i.e. 3,4,4-trimethyl-6-carboxy-methyl-DELTA3-cyclopentenone, product is an unstable lactone-intermediate and forms spontaneously (2,2-dimethyl-5-oxo-cyclopent-3-en-1-yl)acetic acid, i.e. 2-oxo-DELTA3-4,5,5-trimethylcyclopentenyl acetic acid) [Pseudomonas putida]; (-)-bornanone + FMNH2 + O2 -> ? (i.e. (-)-camphor) [Pseudomonas putida]; rubredoxin not mentioned [Pseudomonas putida, Pseudomonas putida NCIMB 10007]
Subunits: monomer (1 * 38000, oxygenating component, SDS-PAGE) [Pseudomonas putida]
Molecular weight: enzyme consists of 2 components: 1 oxygenating and 1 NADH dehydrogenase [Pseudomonas putida]; 36000 Da (NADH dehydrogenase component, SDS-PAGE) [Pseudomonas putida]; 38000 Da (oxygenating component, gel filtration) [Pseudomonas putida]
Crystal structure: plate shaped crystals from 4.0 M sodium formate and 28% PEG 8000 in 0.2 M sodium acetate, X-ray analysis [Pseudomonas putida]
Purification: both components [Pseudomonas putida]
Names used: 3,6-diketocamphane-monooxygenase [Pseudomonas putida]

Pasta, P.; Carrea, G.; Gaggero, N.; Grogan, G.; Willetts, A. Enantioselective oxidations catalyzed by diketocamphane monooxygenase from Pseudomonas putida with macromolecular NAD in a membrane reactor (1996), Biotechnol. Lett., 18, 1123-1128.
Organisms: Pseudomonas putida
Substrates and products: several sulfides and bicyclo[3,2,0]hept-2-en-6-one are enantioselectively oxidized to the corresponding sulfoxides and oxa lactones, respectively
Cofactors: usage of immobilized macromolecular cofactor in a membrane reactor
Names used: 2 diketocamphane monooxygenases in Pseudomonas putida

Beecher, J.; Grogan, G.; Roberts, S.; Willetts, A. Enantioselective oxidations by the diketocamphane monooxygenase isoenzymes from Pseudomonas putida (1996), Biotechnol. Lett., 18, 571-576.
Organisms: Pseudomonas putida, Pseudomonas putida NCIMB 10007
Protein: 2 isozymes termed 2,5-diketocamphane-1,2-monooxygenase and 3,6-diketocamphane-1,6-monooxygenase [Pseudomonas putida]
Natural substrates and products: (-)-bornane-2,5-dione + FMNH2 + O2 -> ? (inducible by growth on (+)-camphor) [Pseudomonas putida, Pseudomonas putida NCIMB 10007]
Substrates and products: (-)-bornane-2,5-dione + FMNH2 + O2 -> 1,8,8-trimethyl-2-oxabicyclo[3.2.1]octane-3,6-dione + FMN + H2O (6-dione i.e. 3,6-diketocamphane) [Pseudomonas putida, Pseudomonas putida NCIMB 10007]
Names used: 3,6-diketocamphane 1,6-monooxygenase (isoform, which is probably a different enzyme) [Pseudomonas putida]; lower regio- and enatioselectivity than isoform 2,5-diketocamphane-1,2-monooxygenase [Pseudomonas putida]

Kadow, M.; Loschinski, K.; Sass, S.; Schmidt, M.; Bornscheuer, U. Completing the series of BVMOs involved in camphor metabolism of Pseudomonas putida NCIMB 10007 by identification of the two missing genes, their functional expression in E. coli, and biochemical characterization (2012), Appl. Microbiol. Biotechnol., 96, 419-429.
Organisms: Pseudomonas putida, Pseudomonas putida NCIMB 10007
Protein: camE36 (D7UER1) [Pseudomonas putida, Pseudomonas putida NCIMB 10007]
Substrates and products: (+)-camphor + FMNH2 + O2 -> ? + FMN + H2O (88% conversion) [Pseudomonas putida, Pseudomonas putida NCIMB 10007]; (+/-)-cis-bicyclo[3.2.0]hept-2-en-6-one + FMNH2 + O2 -> ? (99% conversion) [Pseudomonas putida, Pseudomonas putida NCIMB 10007]; (-)-camphor + FMNH2 + O2 -> ? + FMN + H2O (91% conversion) [Pseudomonas putida, Pseudomonas putida NCIMB 10007]; (R,R)-bicyclo[2.2.1]heptane-2,5-dione + FMNH2 + O2 -> ? (26% conversion) [Pseudomonas putida, Pseudomonas putida NCIMB 10007]; 2,3,4,5-tetramethyl-2-cyclopenten-1-one + FMNH2 + O2 -> ? (43% conversion) [Pseudomonas putida, Pseudomonas putida NCIMB 10007]; 2-cyclohexen-1-one + FMNH2 + O2 -> ? (50% conversion) [Pseudomonas putida]; 2-cyclopenten-1-one + FMNH2 + O2 -> ? (48% conversion) [Pseudomonas putida]; 2-decanone + FMNH2 + O2 -> ? (11% conversion) [Pseudomonas putida]; 3,5,5-trimethyl-2-cyclohexen-1-one + FMNH2 + O2 -> ? (21% conversion) [Pseudomonas putida]; 3-methyl-2-cyclohexen-1-one + FMNH2 + O2 -> ? (20% conversion) [Pseudomonas putida]; 3-methyl-2-cyclopenten-1-one + FMNH2 + O2 -> ? (10% conversion) [Pseudomonas putida]; 4-phenyl-2-butanone + FMNH2 + O2 -> ? (48% conversion) [Pseudomonas putida]; acetophenone + FMNH2 + O2 -> ? (80% conversion) [Pseudomonas putida]; cyclobutanone + FMNH2 + O2 -> ? (13% conversion) [Pseudomonas putida]; cyclohexanone + FMNH2 + O2 -> ? (3% conversion) [Pseudomonas putida]; cyclopentanone + FMNH2 + O2 -> ? (24% conversion) [Pseudomonas putida]; norcamphor + FMNH2 + O2 -> ? (77% conversion) [Pseudomonas putida]
Cofactors: FMN (dependent on) [Pseudomonas putida]; dependent on [Pseudomonas putida]
Specific activity: 0.09 µmol/min/mg (crude extract, at pH 7.5 and 25°C) [Pseudomonas putida]; 0.46 µmol/min/mg (purified enzyme, at pH 7.5 and 25°C) [Pseudomonas putida]
Subunits: x * 40000, SDS-PAGE [Pseudomonas putida]
Molecular weight: 40000 Da (x * 40000, SDS-PAGE) [Pseudomonas putida]
Cloning: expressed in Escherichia coli BL21(DE3) cells [Pseudomonas putida]
Purification: HisTrap column chromatography [Pseudomonas putida]
Names used: 3,6-diketocamphane 1,6-monooxygenase [Pseudomonas putida]; 3,6-DKCMO [Pseudomonas putida]

Isupov, M.N.; Schroeder, E.; Gibson, R.P.; Beecher, J.; Donadio, G.; Saneei, V.; Dcunha, S.A.; McGhie, E.J.; Sayer, C.; Davenport, C.F.; Lau, P.C.; Hasegawa, Y.; Iwaki, H.; Kadow, M.; Balke, K.; Bornscheuer, U.T.; Bourenkov, G.; Littlechild, J.A. The oxygenating constituent of 3,6-diketocamphane monooxygenase from the CAM plasmid of Pseudomonas putida the first crystal structure of a type II Baeyer-Villiger monooxygenase (2015), Acta Crystallogr. Sect. D, 71, 2344-2353 .
Organisms: Pseudomonas putida, Pseudomonas putida NCIMB 10007
Protein: camE36 (D7UER1) [Pseudomonas putida, Pseudomonas putida NCIMB 10007]
Substrates and products: mechanism of enantioselectivity for the hydroxyl-peroxide rearrangement taking place in the BVMO active site [Pseudomonas putida, Pseudomonas putida NCIMB 10007]
Cofactors: FMN (dependent on, FMN cofactor modelling. Type II Baeyer-Villiger monooxygenases are attributed to the R group in relation to the re-face attachment of the hydroperoxide to the flavin coenzyme. The FMN cofactor binds in the cleft formed at the C-terminal side of the TIM barrel, with the phosphate group involved in hydrogen bonding at the edge of the cleft and the isoalloxazine ring located deep inside of the cleft) [Pseudomonas putida]; FMN (FMN-dependent enzyme) [Pseudomonas putida]
Function: evolution (the orientation of the isoalloxazine ring of the FMN cofactor in the active site of the TIM-barrel fold enzyme differs significantly from that previously observed in enzymes of the bacterial luciferase-like superfamily. The Ala77 residue is in a cis conformation and forms a beta-bulge at the C-terminus of beta-strand 3, which is a feature observed in many proteins of this superfamily. Both the 2,5-DKMO and 3,6-DKMO oxygenating components have sequence similarity to bacterial luciferases and bear little similarity to type I Baeyer-Villiger monooxygenase, type I BVMOs) [Pseudomonas putida]; metabolism (the enzyme is involved in the camphor-degradation pathway, overview) [Pseudomonas putida]; the enzyme is a type II Baeyer-Villiger monooxygenase, enzyme structure modeling, active site structure, overview [Pseudomonas putida]
Source tissue: culture condition:camphor-grown cell [Pseudomonas putida]
Subunits: dimer [Pseudomonas putida]; dimer (three-dimensional structure analysis, overview) [Pseudomonas putida]
Crystal structure: purified recombinant N-terminally His6-tagged enzyme, by Microbatch crystallization, mixing of 7 mg/ml protein in 20 mM FMN, 5 mM NADH and 5 mM (-)-camphor in a 1:1 ration, purified native enzyme, by vapour-diffusion technique, 10 mg/ml protein solution are mixed in equal volumes with 50 mM PIPES pH 6.5, 50% ammonium sulfate, room temperature, best from 100 mM HEPES pH 7.0, 20% PEG 3350 in the presence of 20 mM FMN, 5 mM NADH and 5 mM (-)-camphor, at 18°C, X-ray diffraction structure determination and analysis at 1.9-2.7 A resolution, the enzyme's crystal structure is solved by a combination of multiple anomalous dispersion from a bromine crystal soak and molecular replacement using a bacterial luciferase model [Pseudomonas putida]; vapour-diffusion technique, three-dimensional structures of the native enzyme and the FMN complex of the overexpressed form of the oxygenating component of the type II Baeyer-Villiger 3,6-diketocamphane monooxygenase have been determined to 1.9 A resolution [Pseudomonas putida]
Cloning: the enzyme is encoded on the large CAM plasmid of Pseudomonas putida, recombinant expression of N-terminally His6-tagged enzyme in Escherichia coli strain BL21(DE3) [Pseudomonas putida]
Purification: recombinant N-terminally His6-tagged enzyme from Escherichia coli strain BL21(DE3) by nickel affinity chromatography and gel filtration [Pseudomonas putida]
Names used: 3,6-diketocamphane monooxygenase [Pseudomonas putida]; 3,6-DKMO [Pseudomonas putida]; type II Baeyer-Villiger 3,6-diketocamphane monooxygenase [Pseudomonas putida]

Willetts, A.; Kelly, D. Multiple native flavin reductases in camphor-metabolizing Pseudomonas putida NCIMB 10007 Functional interaction with two-component diketocamphane monooxygenase isoenzymes (2014), Microbiology, 160, 1783-1794 .
Organisms: Pseudomonas putida, Pseudomonas putida NCIMB 10007
Natural substrates and products: (+)-camphor + FMNH2 + O2 -> ? + FMN + H2O [Pseudomonas putida, Pseudomonas putida NCIMB 10007]; 3,6-diketocamphane + FMNH2 + O2 -> ? + NAD+ + H2O [Pseudomonas putida, Pseudomonas putida NCIMB 10007]
Cofactors: FMN (dependent on) [Pseudomonas putida]
Metals and ions: Fe2+ (required, can be substituted by Fe3+) [Pseudomonas putida]; Fe3+ (activates and is essential for flavin reductase activity) [Pseudomonas putida]
Function: evolution (type 2 Baeyer-Villiger monooxygenases (type 2 BVMOs) are a subgroup of the NAD(P)H:FMN-dependent two-component monooxygenases (TCMOs). They can alternatively be classed as a subgroup of the NAD(P)H:FMN-dependent class C flavoprotein monooxygenases) [Pseudomonas putida]; physiological function (2,5- and 3,6-diketocamphane monooxygenase (DKCMO) are two enantiocomplementary isoenzymes that catalyse a key lactone-forming step in the degradation of the (+)- and (-)-camphor antipodes, respectively, in Pseudomonas putida NCIMB 10007. Enzyme 3,6-diketocamphane monooxygenase distributes the flavin nucleotide- and nicotinamide nucleotide-dependent tasks between a homodimeric monooxygenase component and a separate flavin reductase (FR) with unbound FMN, the flavin thus effectively serving as a second substrate to transfer reducing power between the functionally distinct subunits. Various flavin reductases function effectively as sources of the requisite FMNH2 to 3,6-diketocamphane monooxygenase at different times throughout growth on camphor, significant subsequent contribution throughout the mid- to late-exponential phases of growth is also made by the camphor-induced homodimeric 37.0 kDa flavin reductase Fred, possible involvement of camphor-induced putidaredoxin reductase as a contributory activity. Analysis of flavin reductases in Pseudomonas putida NCIMB 10007, overview) [Pseudomonas putida]
Source tissue: culture condition:camphor-grown cell (growth on (+)-, (-)- and (rac)-camphor. The two DKCMO isoenzymes, 2,5- and 3,6-diketocamphane monooxygenase, are highly selective towards their respective antipodes when serving as substrates for biooxygenation, nevertheless a small but significant cross-inducibility of the enantiomerically redundant DKCMO isoenzyme by both camphor antipodes exists) [Pseudomonas putida]
Subunits: x * 17000-18000, native flavin reductase subunit of the enzyme and flavin reductase FRED, SDS-PAGE [Pseudomonas putida]
Molecular weight: analysis of flavin reductases in Pseudomonas putida NCIMB 10007, overview [Pseudomonas putida]
pH optimum: 7.6 (assay at) [Pseudomonas putida]
Temperature optimum: 25 °C (assay at) [Pseudomonas putida]
Purification: biooxygenating subunits of both enantiospecific DKCMO isoenzymes to homogeneity by a preparative process involving anion exchange chromatography and ultrafiltration, purification and detection of FMN-reductase activities [Pseudomonas putida]
Names used: 3,6-diketocamphane monooxygenase [Pseudomonas putida]; DKCMO [Pseudomonas putida]

Iwaki, H.; Grosse, S.; Bergeron, H.; Leisch, H.; Morley, K.; Hasegawa, Y.; Lau, P.C. Camphor pathway redux functional recombinant expression of 2,5- and 3,6-diketocamphane monooxygenases of Pseudomonas putida ATCC 17453 with their cognate flavin reductase catalyzing Baeyer-Villiger reactions (2013), Appl. Environ. Microbiol., 79, 3282-3293 .
Organisms: Pseudomonas putida, Pseudomonas putida ATCC 17453
Protein: camE36 (D7UER1) [Pseudomonas putida, Pseudomonas putida ATCC 17453]
Natural substrates and products: (-)-bornane-2,5-dione + O2 + FMNH2 -> (-)-5-oxo-1,2-campholide + FMN + H2O (the enzyme is involved in the degradation of (-)-camphor) [Pseudomonas putida, Pseudomonas putida ATCC 17453]
Substrates and products: (-)-bornane-2,5-dione + O2 + FMNH2 -> (-)-5-oxo-1,2-campholide + FMN + H2O (the enzyme requires a dedicated NADH-FMN reductase (FMN reductase (NADH)), FMN-dependent two-component monooxygenase system) [Pseudomonas putida, Pseudomonas putida ATCC 17453]; (-)-camphor + FMNH2 + O2 -> ? (conversion to lactone, no conversion of (+)-camphor) [Pseudomonas putida, Pseudomonas putida ATCC 17453]
Function: metabolism (the enzyme is involved in the degradation of (-)-camphor) [Pseudomonas putida]
Subunits: dimer (2 * 44000, SDS-PAGE) [Pseudomonas putida]
Molecular weight: 42311 Da (calculated from sequence) [Pseudomonas putida]; 44000 Da (SDS-PAGE) [Pseudomonas putida]; 85000 Da (gel filtration) [Pseudomonas putida]
pH optimum: 7 [Pseudomonas putida]
Thermal stability: 47 °C (Tm-value) [Pseudomonas putida]
Cloning: to enable functional assessment of the two-component monooxygenase system in Baeyer-Villiger oxidations, a recombinant plasmid expressing Fred (FMN reductase (NADH)) in tandem with the 3,5-DKCMO-encoding gene in Escherichia coli is constructed [Pseudomonas putida]
Names used: 3,6-diketocamphane monooxygenase [Pseudomonas putida]; 3,6-DKCMO [Pseudomonas putida]; camE36 [Pseudomonas putida]

McGhie, E.; Littlechild, J. The purification and crystallisation of 2,5-diketocamphane 1,2 monooxygenase and 3,6-diketocamphane 1,6 monooxygenase from Pseudomonas putida NCIMB 10007 (1996), Biochem. Soc. Trans., 24, 29S .
Organisms: Pseudomonas putida, Pseudomonas putida NCIMB 10007
Protein: ARALYDRAFT_680758 (D7KER1) [Pseudomonas putida, Pseudomonas putida NCIMB 10007]